L-threonine degradation via oxydo-reductase pathway in Deinococcus radiodurans (strain ATCC 13939 / DSM 20539 / JCM 16871 / CCUG 27074 / LMG 4051 / NBRC 15346 / NCIMB 9279 / VKM B-1422 / R1)

Class: Amino-acid degradation

Sub-pathway: glycine from L-threonine
Step 1 of 2: L-threonine 3-dehydrogenase, gene tdh (DR_1662), UniProt Q9RTU4, EC 1.1.1.103
  L-threonine + NAD(+) = (2S)-2-amino-3-oxobutanoate + NADH + H(+) [RHEA:13161]
  Cofactors: Zn(2+)
  Location: Cytoplasm
  Function: Catalyzes the NAD(+)-dependent oxidation of L-threonine to 2-amino-3-ketobutyrate.
  Evidence for the pathway: by sequence model
